Target: TDRD3
Organism: Homo sapiens
Identifier: Q9H7E2
Protein name: Tudor domain-containing protein 3

Regulation collected from pathway and interaction resources:
- Binding partners, no direction known: POLR2A [HINT, IntAct; PMID 23066109, 26700805]; TOP3B [HINT, IntAct; PMID 28176834, 33961781, 34329467]

Intercellular roles and location: intracellular